MOGAT1 (Homo sapiens): relations recorded in Recon X
These relations were computed from reaction records, so a cited paper may support only one of the underlying steps.

MOGAT1 catalyses a step that follows the step catalysed by LPL [PMID 1969408]; SLC27A4 [PMID 9, 2009, 10518211, 12856180, 20086080].
MOGAT1 catalyses a step that precedes the step catalysed by AACS [PMID 7061490, 10843999, 12618427, 12623130, 12824082, 14970677 and 3 more]; ACAT2 [PMID 15733928]; ACLY [PMID 1371749, 2295639, 12618427, 12824082, 14970677, 22102020 and 7 more]; ACOT12 [PMID 238571, 2901103, 10843999, 14086739]; ACOT6 [PMID 9153233, 10092594, 10578051, 10817395, 10944470, 11013297 and 4 more]; ACP2 [PMID 3741411, 6884990, 10884298, 12239217, 12543708, 15026425]; ACP3 [PMID 3741411, 6884990, 10884298, 12239217, 12543708, 15026425]; ACP5 [PMID 3741411, 6884990, 10884298, 12239217, 12543708, 15026425]; ACP6 [PMID 3741411, 6884990, 10884298, 12239217, 12543708, 15026425]; ACSBG2 [PMID 10954726, 12618427, 12824082, 12975357, 14970677, 16371355 and 3 more]; ACSL1 [PMID 1531127, 10548543, 12618427, 12824082, 14970677, 15292367 and 3 more]; ACSL3 [PMID 1531127, 10548543, 11889465, 12525535, 12618427, 12824082 and 7 more]; ACSL4 [PMID 11889465, 12525535, 12618427, 12824082, 14970677, 15292367 and 3 more]; ACSL5 [PMID 1531127, 10548543, 12618427, 12824082, 14970677, 17379924 and 2 more]; ACSS2 [PMID 10843999, 12618427, 12623130, 12824082, 14970677, 25838202]; ALDH1A3 [PMID 6884990, 12810727]; ALDH3A1 [PMID 6884990, 12810727]; ALDH3B1 [PMID 6884990, 12810727]; ALDH3B2 [PMID 6884990, 12810727]; ALPG [PMID 3741411, 6884990, 10884298, 12239217, 12543708, 15026425]; ALPI [PMID 3741411, 6884990, 10884298, 12239217, 12543708, 15026425]; ALPL [PMID 3741411, 6884990, 10884298, 12239217, 12543708, 15026425]; ALPP [PMID 3741411, 6884990, 10884298, 12239217, 12543708, 15026425]; BAAT [PMID 9153233, 10092594, 10578051, 10817395, 10884298, 10944470 and 6 more]; CEPT1.
MOGAT1 catalyses a step that precedes the step catalysed by CHAT [PMID 10861222]; CHPT1; CPT1A [PMID 44, 3955080, 7551818, 7977144, 8214594, 8491807 and 29 more]; CPT1B [PMID 44, 3955080, 7551818, 7977144, 8214594, 8491807 and 29 more]; CPT1C [PMID 44, 3955080, 7551818, 7977144, 8214594, 8491807 and 28 more]; CPT2 [PMID 44, 1528846, 3955080, 7551818, 7977144, 8214594 and 29 more]; DGAT1 [PMID 11481335, 11672446, 12618427, 12824082, 14521909, 14970677 and 1 more]; DGAT2 [PMID 11481335, 11672446, 12618427, 12824082, 14521909, 14970677 and 1 more]; DGKA; DGKB; DGKD; DGKG; DGKH; DGKI; DGKQ; DGKZ; ENPP1 [PMID 3741411, 6884990, 10884298, 12239217, 12543708, 15026425]; FASN [PMID 11756679, 15507492]; GLYCTK [PMID 4561013, 12815048]; GPD2 [PMID 1924964, 2009071, 2884217, 7341659, 10843999]; IDH1 [PMID 1735445, 1988962, 2355017, 6361812, 7892212]; IDH2 [PMID 1735445, 1988962, 2355017, 6361812, 7892212]; LEFTY1 [PMID 438652, 6173037, 10749848, 10884298, 15026425]; LPL [PMID 1969408]; NUDT12 [PMID 3741411, 6884990, 10884298, 12239217, 12543708, 15026425].
MOGAT1 catalyses a step that precedes the step catalysed by PYCR1 [PMID 438652, 6173037, 10749848, 10884298, 15026425]; PYCR2 [PMID 438652, 6173037, 10749848, 10884298, 15026425]; PYCR3 [PMID 438652, 6173037, 10749848, 10884298, 15026425]; SELENOI; SLC25A16 [PMID 11158296, 12618427, 12824082, 14598172, 14970677, 17242360 and 2 more]; SLC27A2 [PMID 10198260, 10479480, 10749848, 11591435, 11980911, 12618427 and 9 more]; SLC27A3 [PMID 16357361, 16868315, 17495600, 17901542]; SLC27A4 [PMID 9, 2009, 10518211, 12856180, 15653672, 16357361 and 4 more]; SLC27A5 [PMID 10479480, 10749848, 11980911, 12618427, 12824082, 14970677 and 5 more]; SLC27A6 [PMID 16357361, 16868315, 17495600, 17901542].
MOGAT1 controls production of coenzyme A(4-) [PMID 12618427, 12824082, 14970677, 25838202]; diglyceride.